Relations of Homo sapiens CDK1 in PhosphoSitePlus, through Pathway Commons

CDK1 changes the state of AJUBA [PMID 13678582, 16964243, 18212344, 18669648, 18691976, 19664994 and 18 more]; AKT1 [PMID 8978681, 9228007, 9445477, 9690513, 9722592, 10377409 and 1348 more]; ANAPC1 [PMID 11859075, 14657031, 15302935, 16565220, 16964243, 17001009 and 54 more]; ANAPC4 [PMID 11859075, 14657031, 18452278, 18669648, 19413330, 19690332 and 12 more]; BIRC5 [PMID 11069302, 11149963, 11861764, 12517802, 12529428, 15735703 and 18 more]; BUB1 [PMID 16760428, 18669648, 18691976, 19690332, 20068231, 20097925 and 15 more]; BUB1B [PMID 16964243, 17785528, 18420821, 18669648, 18691976, 19015317 and 39 more]; CDC16 [PMID 11859075, 14657031, 16565220, 16964243, 18220336, 18420821 and 26 more]; CDC23 [PMID 11859075, 14657031, 18420821, 18669648, 20068231, 21983960 and 7 more]; CDC27 [PMID 11859075, 14657031, 16565220, 16964243, 18420821, 18669648 and 18 more]; CDCA8 [PMID 16565220, 17287340, 17483322, 18212344, 18669648, 18691976 and 42 more]; CENPA [PMID 21878504, 21987589, 25556658, 28073008, 28760857, 34758320]; CENPC [PMID 20068231, 20860994, 21712546, 21878504, 21987589, 22617229 and 5 more]; CLASP2 [PMID 18669648, 19276368, 19351860, 19638411, 19690332, 20068231 and 28 more]; DSN1 [PMID 19691289, 20068231, 20860994, 21712546, 21857030, 21878504 and 12 more]; ERCC6L [PMID 17218258, 18418076, 21878504, 21983960, 21987589, 23312004 and 1 more]; INCENP [PMID 19303298, 20619651, 21712546, 21878504, 21987589, 22267324 and 9 more]; KIF2C [PMID 20368358, 21878504, 21987589, 29230353]; NDC80 [PMID 20860994, 21712546, 21878504, 21987589, 23312004, 24719451 and 3 more]; NDE1 [PMID 16682949, 16964243, 18220336, 18669648, 18691976, 18847512 and 30 more]; NDEL1 [PMID 12556484, 18669648, 20068231, 21712546, 21878504, 21987589 and 6 more]; NUP50 [PMID 16964243, 17287340, 17698605, 18669648, 19276368, 19413330 and 29 more]; NUP98 [PMID 17698605, 21335236, 21878504, 21987589]; PDS5B [PMID 16964243, 18234856, 18452278, 18691976, 19413330, 19651622 and 23 more]; PPP2CA [PMID 10978272, 17394530, 17635907, 21712546, 21878504, 21987589 and 7 more].
CDK1 changes the state of RANBP2 [PMID 15302935, 16964243, 17698605, 17924679, 18234856, 18452278 and 43 more]; RANGAP1 [PMID 15037602, 21878504, 21987589]; SGO1 [PMID 21878504, 21987589, 23242214, 23749302, 24055156, 24719451 and 1 more]; TPR [PMID 17081983, 17698605, 20068231, 21335236, 21406692, 22115753 and 8 more]; XPO1 [PMID 18669648, 18691976, 20068231, 20097925, 20815410, 21878504 and 10 more].
CDK1 controls phosphorylation of AAK1 [PMID 16964243, 18220336, 18234856, 18669648, 18691976, 19276368 and 16 more]; ABI1 [PMID 18669648, 19917258, 21419341, 21712546, 21857030, 21900237 and 5 more]; ACSL4 [PMID 21712546, 21983960, 23186163, 23312004, 25814448, 37428466]; ADD1 [PMID 15822905, 17287340, 18088087, 18510355, 18669648, 19276368 and 36 more]; AHNAK [PMID 16964243, 18212344, 18234856, 18452278, 18578522, 18669648 and 43 more]; AJUBA [PMID 16964243, 18212344, 18669648, 18691976, 19664994, 19664995 and 17 more]; AKAP12 [PMID 20736484, 21983960, 23063527, 23312004, 24719451, 32645325]; AKT1 [PMID 8978681, 9228007, 9445477, 9690513, 9722592, 10377409 and 1346 more]; AMPH [PMID 11113134, 17419807, 18510355, 27251275]; ANAPC1 [PMID 14657031, 15302935, 16565220, 16964243, 17001009, 18220336 and 53 more]; ANAPC4 [PMID 14657031, 18452278, 18669648, 19413330, 19690332, 20363803 and 11 more]; APLP2 [PMID 9109675, 11517218, 14970211, 23312004]; APP [PMID 8131745, 14722157, 17634293, 19602287, 21151996, 24275569 and 3 more]; AR [PMID 7565807, 11396978, 12015328, 15239671, 15684382, 17043241 and 31 more]; ARHGAP19 [PMID 19690332, 21983960, 23312004, 25159151, 29420299]; ARHGEF2 [PMID 16964243, 17488622, 18669648, 19690332, 20071362, 20363803 and 20 more]; ATAD5 [PMID 18220336, 19276368, 21712546, 22115753, 23749302, 23836654 and 2 more]; ATG13 [PMID 23312004, 32516310]; ATR [PMID 17976513, 18691976, 20498628, 21532626, 21705319, 21712546 and 19 more]; BAD [PMID 16166315, 17670745, 18071308, 19667065, 19690332, 21712546 and 3 more]; BAG3 [PMID 16964243, 17287340, 17494752, 18212344, 18220336, 18669648 and 42 more]; BARD1 [PMID 15665273, 15855157, 18669648, 20068231, 21712546, 21857030 and 9 more]; BCL2 [PMID 9312139, 9735392, 10567572, 10669763, 10766756, 11077443 and 19 more]; BCL2L1 [PMID 12633850, 17369848, 18794113, 18974096, 19574224, 20363734 and 10 more]; BCL2L11 [PMID 12591950, 22071694].
CDK1 controls phosphorylation of BCL9 [PMID 18669648, 21712546, 23312004, 23749302, 30217955]; BIRC5 [PMID 11069302, 11149963, 11861764, 12517802, 12529428, 15735703 and 16 more]; BLM [PMID 16880735, 23749302, 24719451, 27251275]; BORA [PMID 16890155, 17001009, 18521620, 19413330, 21712546, 22617229 and 12 more]; BRCA1 [PMID 10373534, 10550055, 12427729, 18452278, 19651622, 19683496 and 20 more]; BRCA2 [PMID 15800615, 17515903, 18593900, 21565612, 21712546, 24835992 and 3 more]; BUB1 [PMID 16760428, 18669648, 18691976, 19690332, 20068231, 20097925 and 13 more]; BUB1B [PMID 16964243, 17785528, 18420821, 18669648, 18691976, 19015317 and 37 more]; CANX [PMID 9642293, 12687620, 16083285, 16565220, 16674116, 17081983 and 69 more]; CARHSP1 [PMID 18234856, 20068231, 22115753, 22424773, 23749302, 24719451 and 4 more]; CASP8 [PMID 20937773, 21712546, 24342355, 24484936, 26036637, 29233910]; CASP9 [PMID 12792650, 16287866, 16888006, 17466630, 18083711, 18669648 and 3 more]; CC2D1A [PMID 16964243, 18220336, 18669648, 18847512, 19276368, 19413330 and 10 more]; CCNB1 [PMID 11242082, 12447691, 12524548, 20117088, 22726437, 24101512 and 4 more]; CCNE1 [PMID 14536078, 15364936, 17218276, 17434132, 18691976, 28137908]; CDC14A [PMID 30089874]; CDC16 [PMID 14657031, 16565220, 16964243, 18220336, 18420821, 18452278 and 25 more]; CDC23 [PMID 14657031, 18420821, 18669648, 20068231, 21983960, 22067460 and 6 more]; CDC25A [PMID 12411508, 17172433, 17172867, 19413330, 21712546, 21983960 and 5 more]; CDC25B [PMID 12107172, 12766774, 20801879, 21640712, 21712546, 23749302]; CDC25C [PMID 7513216, 8119945, 10037602, 12742231, 12766774, 16964243 and 25 more]; CDC27 [PMID 14657031, 16565220, 16964243, 18420821, 18669648, 19413330 and 17 more]; CDC7 [PMID 10846177, 27611229]; CDCA2 [PMID 18669648, 19690332, 21712546, 21820363, 22496350, 22617229 and 2 more]; CDCA5 [PMID 16964243, 17081983, 18212344, 18220336, 18669648, 19276368 and 38 more].
CDK1 controls phosphorylation of CDCA8 [PMID 16565220, 17287340, 17483322, 18212344, 18669648, 18691976 and 40 more]; CDK7 [PMID 9832506, 11113184, 15530371, 17192257, 17494752, 18212344 and 46 more]; CDKN1A [PMID 12058028, 12730199, 15964852, 16508017, 16964243, 18669648 and 16 more]; CDKN1B [PMID 10375532, 10781063, 10831586, 10931950, 11250155, 11425869 and 43 more]; CDKN2D [PMID 19063602, 22558186, 29531090, 32874495]; CDT1 [PMID 21930785, 23312004, 23749302, 25159151, 32841231]; CENPA [PMID 25556658, 28073008, 28760857, 34758320]; CENPC [PMID 20068231, 20860994, 21712546, 22617229, 23186163, 23749302 and 3 more]; CEP55 [PMID 16198290, 16964243, 18452278, 18669648, 18691976, 19276368 and 25 more]; CGAS [PMID 25159151, 26440888, 32345711, 32351706]; CHEK1 [PMID 16629900, 18669648, 18691976, 18983824, 19413330, 19651622 and 19 more]; CHMP7 [PMID 21712546, 22617229, 23186163, 23312004, 23628362, 23911959 and 2 more]; CKAP2 [PMID 16565220, 19369249, 19641375, 21712546, 23749302, 24719451 and 1 more]; CLASP2 [PMID 18669648, 19276368, 19351860, 19638411, 19690332, 20068231 and 26 more]; CREB1 [PMID 19690332, 20573984, 23186163, 23749302, 23814058, 25159151 and 3 more]; CREM [PMID 11466319, 18220336, 18669648, 19276368, 19664994, 21712546 and 6 more]; CSNK2A1 [PMID 7592773, 18691976, 19941816, 30392930, 36646788]; CSNK2B [PMID 1939094, 7578274, 12551973, 16335537, 17446864, 18669648 and 27 more]; CTDSPL2 [PMID 18669648, 18691976, 19651622, 19664995, 19690332, 20068231 and 22 more]; CTTN [PMID 10537323, 15302935, 15570572, 16674116, 16964243, 17287340 and 71 more]; CUEDC2 [PMID 20068231, 21712546, 21743465, 21983960, 22115753, 22496350 and 7 more]; DAB2IP [PMID 34775484]; DCTN1 [PMID 20679239, 22067460]; DCTN6 [PMID 23455152]; DDHD1 [PMID 18691976, 20363803, 21712546, 21983960, 22115753, 22496350 and 10 more].
CDK1 controls phosphorylation of DDX3X [PMID 16280325, 17379183, 18220336, 19276368, 20068231, 21406692 and 9 more]; DENR [PMID 17287340, 18452278, 18510355, 18669648, 19413330, 19651622 and 31 more]; DEPDC1 [PMID 20860994, 23186163, 24719451, 28602627]; DIAPH1 [PMID 18234856, 23325789]; DISC1 [PMID 21471969, 23911959]; DLG1 [PMID 15729360, 19066288, 19307009, 20068231, 20643107, 21983960 and 8 more]; DLGAP5 [PMID 15145941, 16964243, 18220336, 18669648, 19276368, 20068231 and 15 more]; DNM1L [PMID 17494752, 17924679, 18088087, 18187866, 18234856, 18669648 and 114 more]; DNM2 [PMID 15302935, 18452278, 19276368, 19690332, 20889493, 21195118 and 5 more]; DNMT1 [PMID 17287340, 18669648, 20068231, 20363803, 21565170, 21712546 and 22 more]; DSN1 [PMID 19691289, 20068231, 20860994, 21712546, 21857030, 21983960 and 10 more]; DTL [PMID 23478441, 25154416]; DUT [PMID 8631817, 12799180, 16964243, 18212344, 18234856, 19362540 and 32 more]; E2F1 [PMID 8087847, 20616879, 26724859, 27175585, 27903963, 27935805 and 4 more]; ECT2 [PMID 16170345, 16247472, 18669648, 21189248, 21712546, 22115753 and 10 more]; EEF1D [PMID 12551973, 17287340, 17446864, 17494752, 17924679, 18187866 and 65 more]; EEF2 [PMID 23184662, 23186163, 23749302, 30218597]; EEF2K [PMID 11500363, 12171600, 14709557, 15024086, 18337751, 32645325]; EFHD2 [PMID 16964243, 17287340, 17446864, 17924679, 18212344, 18234856 and 45 more]; EGFR [PMID 8360196, 15901825, 16799092, 17523611, 18691976, 19531499 and 2 more]; EIF2AK2 [PMID 11152499, 18669648, 19690332, 20068231, 20860994, 21712546 and 10 more]; EIF4A3 [PMID 18220336, 18669648, 18847512, 19276368, 19651622, 20068231 and 18 more]; EIF4EBP1 [PMID 10942774, 11410517, 11553333, 11691836, 11799119, 12271141 and 67 more]; EIF4G1 [PMID 10654941, 15302935, 16964243, 17081983, 17924679, 18187866 and 53 more]; EIF4G2 [PMID 15302935, 16964243, 17924679, 18088087, 18452278, 18491316 and 38 more].
CDK1 controls phosphorylation of ELAVL1 [PMID 17924679, 18220336, 18234856, 18593881, 18669648, 18847512 and 41 more]; EML3 [PMID 16964243, 17446864, 18220336, 18669648, 19276368, 19648646 and 13 more]; EP300 [PMID 18452278, 19413330, 19664994, 19664995, 21406692, 21413766 and 10 more]; EPB41 [PMID 15525677]; EPN1 [PMID 10764745]; ERCC6 [PMID 34871413]; ERCC6L [PMID 17218258, 18418076, 21983960, 23312004, 36719798]; ESPL1 [PMID 11747808, 12771378, 16868023, 17484111, 17974570, 18843049 and 9 more]; EZH2 [PMID 15302935, 16565220, 16964243, 18220336, 18452278, 18669648 and 48 more]; FANCG [PMID 15367677, 18212739]; FEN1 [PMID 12853968, 18443037, 20729856, 22749529, 33770148]; FERMT1 [PMID 18669648, 21712546, 21983960, 25159151, 27251275, 35469017]; FERMT2 [PMID 18669648, 21712546, 21983960, 25646088, 25884760, 35469017]; FLNA [PMID 15302935, 16565220, 16964243, 17408621, 17446864, 17924679 and 60 more]; FMNL2 [PMID 18669648, 18691976, 18707149, 19276368, 20815410, 22496350 and 11 more]; FOXK2 [PMID 18220336, 18452278, 19276368, 19413330, 19664995, 19690332 and 26 more]; FOXM1 [PMID 15024056, 18285455, 18669648, 19160488, 19737929, 21712546 and 10 more]; FOXO1 [PMID 17038621, 18356527, 18408765, 18786403, 21441927, 23469153 and 2 more]; GAPVD1 [PMID 16964243, 18234856, 21712546, 21983960]; GATA2 [PMID 25670854]; GIGYF2 [PMID 16964243, 17494752, 18212344, 18220336, 18234856, 18669648 and 42 more]; GJA1 [PMID 14702389, 15605363, 16718370, 17629739, 18065522, 19276368 and 19 more]; GMPS [PMID 17924679, 18234856, 19276368, 19690332, 20068231, 21712546 and 9 more]; H1-4 [PMID 17287340, 17924679, 18234856, 18669648, 18691976, 18847512 and 37 more]; HASPIN [PMID 23749302, 24413556].
CDK1 controls phosphorylation of HIF1A [PMID 24189531, 27869121]; HJURP [PMID 15302935, 16964243, 18220336, 18669648, 18691976, 19276368 and 37 more]; HMGA1 [PMID 2168176, 11145960, 16752910, 17924679, 17960875, 18234856 and 43 more]; HMGCS1 [PMID 18234856, 18669648, 19651622, 19664995, 19690332, 20068231 and 33 more]; HMGN5 [PMID 18234856, 18669648, 18847512, 19276368, 20068231, 21712546 and 10 more]; HNRNPK [PMID 11259409, 16964243, 17446864, 17924679, 18187866, 18212344 and 51 more]; ID2 [PMID 24719451, 26756672, 27251275, 27869121, 35440621]; IL16 [PMID 12450396]; INCENP [PMID 19303298, 20619651, 21712546, 22267324, 22617229, 22814604 and 7 more]; ING1 [PMID 17585055, 18388957]; IREB2 [PMID 18574241, 20068231, 20815410, 23186163, 23312004, 32645325]; IRS2 [PMID 18088087, 18220336, 18234856, 18491316, 18669648, 19276368 and 26 more]; ISL1 [PMID 33962568, 34329593]; ITPR1 [PMID 16237118]; KAT5 [PMID 12468530, 16103124, 18669648, 20363803, 20686112, 21552520 and 19 more]; KAT7 [PMID 16964243, 18250300, 18669648, 19413330, 19664994, 19664995 and 27 more]; KDM5B [PMID 23186163, 23312004, 23749302, 24670416, 24719451, 25159151 and 2 more]; KHDRBS1 [PMID 17924679, 20068231, 21712546, 23186163, 23749302, 24719451 and 3 more]; KIF11 [PMID 8548803, 16455663, 16565220, 16964243, 19276368, 19413330 and 23 more]; KIF20A [PMID 16565220, 16964243, 18220336, 18669648, 18691976, 19276368 and 29 more]; KIF20B [PMID 11470801, 23312004]; KIF22 [PMID 12727876, 18452278, 18669648, 19276368, 19664995, 19690332 and 17 more]; KIF2C [PMID 20368358, 29230353]; KIF4A [PMID 16565220, 19413330, 21712546, 23749302, 24719451, 27251275 and 1 more]; KIFC1 [PMID 18669648, 19691289, 20068230, 20068231, 20860994, 21406692 and 18 more].
CDK1 controls phosphorylation of KMT2E [PMID 20439461]; KMT5A [PMID 18669648, 20068231, 20966048, 23186163, 23312004, 23749302 and 1 more]; KPNA2 [PMID 16565220, 16964243, 17446864, 17924679, 18220336, 18452278 and 51 more]; KRT8 [PMID 9054461, 9524113, 10623656, 15368451, 16343483, 16554440 and 23 more]; LATS1 [PMID 12372621, 15688006, 18691976, 19276368, 19369195, 20097925 and 10 more]; LBR [PMID 14718546, 21795390]; LDHA [PMID 18234856]; LIG1 [PMID 12851383, 15302935, 16964243, 17081983, 18234856, 18452278 and 49 more]; LIG3 [PMID 16964243, 17040896, 18187866, 18669648, 19276368, 19413330 and 34 more]; LIMD1 [PMID 15144186, 15570572, 18669648, 19651622, 19690332, 20068231 and 18 more]; LMNA [PMID 2188730, 2188731, 2344612, 7925482, 15302935, 16083285 and 97 more]; LMNB1 [PMID 2188730, 2188731, 2344612, 8034666, 16083285, 16565220 and 58 more]; LRRK1 [PMID 26192437, 36254578]; MAN1A1 [PMID 19413330, 23186163, 36417860]; MAP2K1 [PMID 8114697, 9351825, 10567369, 12586835, 12609978, 14993270 and 12 more]; MAP3K11 [PMID 18691976, 19369195, 22115753, 22617229, 23186163, 23749302 and 3 more]; MAP4 [PMID 9398320, 10791892, 17924679, 19415658, 19664995, 19691289 and 23 more]; MAP7 [PMID 16565220, 16964243, 18212344, 18220336, 18234856, 18669648 and 26 more]; MAPK3 [PMID 26459638]; MAPK6 [PMID 18235225, 20236090, 21983960, 22617229, 23186163, 24782546 and 1 more]; MAPT [PMID 8506352, 8858002, 8930358, 9062903, 9614189, 9716264 and 193 more]; MARK2 [PMID 15302935, 16964243, 17192257, 18088087, 18220336, 18669648 and 47 more]; MASTL [PMID 16600872, 18669648, 18691976, 19276368, 20068231, 21444715 and 7 more]; MCL1 [PMID 17463001, 18676833, 20526282, 21368833, 21368834, 21712546 and 8 more]; MCM7 [PMID 18669648, 18691976, 19690332, 20068231, 20860994, 21712546 and 12 more].
CDK1 controls phosphorylation of MCTS1 [PMID 17016429, 21712546, 25159151]; MDM4 [PMID 15735705]; MEF2C [PMID 15340086, 16478538, 20164059, 23186163, 23312004, 23836654 and 2 more]; MKI67 [PMID 18234856, 18452278, 18669648, 20860994, 21712546, 22115753 and 9 more]; MORC2 [PMID 18669648, 19276368, 20068231, 21712546, 21857030, 21983960 and 8 more]; MPLKIP [PMID 16964243, 17310276, 18669648, 18691976, 20068231, 20097925 and 10 more]; MTHFR [PMID 16024724, 24769206, 27251275, 28820331]; NAGK [PMID 18234856, 18669648, 19664994, 19690332, 19764811, 20058876 and 28 more]; NANOG [PMID 24678451]; NCAPD3 [PMID 20860994, 21498573, 23312004, 25159151, 30626720]; NCAPG [PMID 9774278, 11136719, 17066080, 18977199, 19691289, 20068231 and 8 more]; NCKAP5L [PMID 16964243, 18669648, 19413330, 19690332, 20068231, 20363803 and 19 more]; NCL [PMID 16964243, 17081983, 17446864, 17924679, 18212344, 18234856 and 35 more]; NCOA1 [PMID 21550420]; NCOA3 [PMID 15383283, 16760465, 16964243, 18669648, 18922467, 19413330 and 17 more]; NDC80 [PMID 20860994, 21712546, 23312004, 24719451, 27251275, 35878017 and 1 more]; NDE1 [PMID 16682949, 16964243, 18220336, 18669648, 18691976, 18847512 and 28 more]; NDEL1 [PMID 12556484, 18669648, 20068231, 21712546, 22067460, 22617229 and 4 more]; NDUFA12 [PMID 24746669, 25159151]; NDUFB6 [PMID 21712546, 24746669, 25159151]; NDUFS2 [PMID 24746669]; NDUFV1 [PMID 24746669]; NDUFV3 [PMID 19581576, 22424773, 23186163, 23312004, 23749302, 24275569 and 5 more]; NEDD1 [PMID 18669648, 18691976, 19509060, 20860994, 21690413, 21712546 and 13 more]; NEK9 [PMID 11864968, 12101123, 14660563, 16079175, 21642957].
CDK1 controls phosphorylation of NHERF1 [PMID 17081983, 17895247, 17924679, 18088087, 18212344, 18220336 and 51 more]; NIFK [PMID 11342549, 16244663, 16565220, 18220336, 18669648, 19276368 and 17 more]; NINL [PMID 20864540, 20890132]; NME1 [PMID 9038158, 10602478, 12859952, 17155928, 18234856, 18669648 and 27 more]; NME2 [PMID 18234856, 18669648, 19764811, 20068231, 20166139, 20363803 and 19 more]; NOLC1 [PMID 15144186, 16964243, 17081983, 17924679, 18212344, 18234856 and 39 more]; NPM1 [PMID 11278991, 12058066, 14670079, 15190079, 16083285, 16565220 and 85 more]; NSFL1C [PMID 12810701, 18669648, 19651622, 20068231, 20363803, 21406692 and 12 more]; NUAK1 [PMID 19276368, 21712546, 22617229, 24785407]; NUCKS1 [PMID 15302935, 16602700, 16964243, 17924679, 18187866, 18212344 and 60 more]; NUMA1 [PMID 7593190, 7769006, 8838651, 9202389, 16964243, 18212344 and 26 more]; NUP50 [PMID 16964243, 17287340, 18669648, 19276368, 19413330, 19664995 and 27 more]; NUP98 [PMID 17698605, 21335236]; NUSAP1 [PMID 19664995, 19690332, 21712546, 22101338, 22617229, 23186163 and 5 more]; ODF2 [PMID 19386263]; OGFR [PMID 18234856, 18318008, 18452278, 18491316, 18510355, 18669648 and 41 more]; ORC6 [PMID 17081983, 18234856, 18452278, 18669648, 19413330, 19664994 and 22 more]; OSBP2 [PMID 23186163, 23749302, 30925160]; PAICS [PMID 16964243, 17924679, 18234856, 18452278, 18669648, 18691976 and 42 more]; PALLD [PMID 18212344, 18234856, 20058876, 21712546, 21983960, 22424773 and 10 more]; PBK [PMID 15541388, 16291951, 19413330, 20068231, 20647304, 22617229 and 9 more]; PDCD1 [PMID 36104103]; PDIA3 [PMID 18234856, 21712546, 25159151, 25814448]; PDPK1 [PMID 22544756, 27636107]; PDS5B [PMID 16964243, 18234856, 18452278, 18691976, 19413330, 19651622 and 21 more].
CDK1 controls phosphorylation of PEX14 [PMID 20068231, 21552520, 21983960, 22964224, 23186163, 23312004 and 7 more]; PHF8 [PMID 15302935, 19413330, 19690332, 19691289, 20622854, 20860994 and 11 more]; PHLPP1 [PMID 21712546, 21983960, 22115753, 23186163, 23312004, 23749302 and 6 more]; PI4KB [PMID 18220336, 18234856, 19276368, 20068231, 21659604, 21712546 and 10 more]; PIK3C2A [PMID 12719431, 18669648, 18691976, 19369195, 19664994, 19664995 and 24 more]; PIK3C3 [PMID 20513426]; PIP5K1C [PMID 15738269]; PITPNM1 [PMID 15125835]; PKM [PMID 16964243, 17287340, 18088087, 18187866, 18212344, 18578522 and 62 more]; PKN1 [PMID 15302935, 16964243, 17192257, 18452278, 18669648, 18691976 and 41 more]; PKN2 [PMID 17924679, 18220336, 18234856, 18669648, 18691976, 20068231 and 3 more]; PML [PMID 17081983, 17989716, 18669648, 19651622, 19690332, 20058876 and 43 more]; POLR1G [PMID 15302935, 16964243, 18234856, 18452278, 18669648, 19351860 and 32 more]; POLR2A [PMID 15302935, 16964243, 18234856, 18669648, 19276368, 19351860 and 25 more]; PPP1CA [PMID 12202491, 14633703, 16387841, 16785988, 17202132, 17283141 and 39 more]; PPP1R13L [PMID 16964243, 18212344, 18669648, 19276368, 19651622, 20068231 and 19 more]; PPP2CA [PMID 10978272, 17394530, 17635907, 21712546, 23186163, 24719451 and 5 more]; PPP6R2 [PMID 21712546, 21983960, 22617229, 23312004, 23749302, 23911959 and 4 more]; PRC1 [PMID 16603632, 16964243, 17351640, 17512944, 18212344, 18691976 and 25 more]; PRDX1 [PMID 11986303, 16376335, 23386615, 25159151, 26150388]; PRPS1 [PMID 27251275, 31253668]; PSMA5 [PMID 16964243, 17924679, 18669648, 18691976, 19413330, 19415658 and 24 more]; PTPN1 [PMID 8491187, 21712546, 21983960, 23186163, 23312004, 23348582 and 1 more]; PTPN2 [PMID 15030318]; PTTG2 [PMID 10656688, 15302935, 18669648, 18691976, 19276368, 19651622 and 31 more].
CDK1 controls phosphorylation of PYCR2 [PMID 16964243, 18234856, 18669648, 19276368, 19413330, 20068231 and 10 more]; RAB11FIP3 [PMID 22401586, 23186163, 23312004, 24670416, 24719451, 27251275]; RAB4A [PMID 1425574, 24404161]; RAB5B [PMID 10403367, 23749302, 25159151, 25814448, 27251275]; RAD9A [PMID 12709442, 12734188, 17525332, 18669648, 18940270, 19651622 and 31 more]; RANBP2 [PMID 15302935, 16964243, 17924679, 18234856, 18452278, 18669648 and 39 more]; RANGAP1 [PMID 15037602]; RAP1GAP [PMID 1406653, 18669648, 20068231, 22617229, 22964224, 23186163 and 9 more]; RB1 [PMID 1756735, 8626527, 9190208, 9315635, 10969768, 11306463 and 136 more]; RBBP8 [PMID 15302935, 15485915, 16101277, 16964243, 19413330, 19664995 and 13 more]; RCC1 [PMID 15203004, 15302935, 17081983, 17287340, 17494752, 17855385 and 44 more]; RECQL4 [PMID 21712546, 21983960, 22115753, 22424773, 22617229, 23312004 and 10 more]; RECQL5 [PMID 18452278, 19276368, 19651622, 20071362, 21712546, 21857030 and 13 more]; REPS2 [PMID 10764745, 22617229, 24719451, 24782546, 27251275]; RFC1 [PMID 12930972, 20068231, 21712546, 21857030, 21983960, 23312004 and 4 more]; RGCC [PMID 11687586, 19690332, 21712546, 22617229]; RGPD3 [PMID 18234856, 18452278, 18669648, 19276368, 19690332, 20562096 and 6 more]; RGPD4 [PMID 18234856, 18452278, 18669648, 19276368, 19690332, 20562096 and 6 more]; RGPD5 [PMID 18234856, 18452278, 18669648, 19276368, 19664995, 19690332 and 7 more]; RGPD6 [PMID 18234856, 18452278, 18669648, 19276368, 19664995, 19690332 and 7 more]; RGPD8 [PMID 18234856, 18452278, 18669648, 19276368, 19690332, 20562096 and 6 more]; RIT1 [PMID 23312004, 23749302, 27869121, 34237269]; RNMT [PMID 21712546, 21983960, 23749302, 24719451, 26942677]; RPA2 [PMID 9139719, 9295339, 17035231, 17928296, 18289945, 19671522 and 43 more]; RPS3 [PMID 15302935, 15570572, 16565220, 16964243, 17287340, 17924679 and 61 more].
CDK1 controls phosphorylation of RPS6KB1 [PMID 7489717, 7545671, 9218810, 9271440, 9722592, 11145615 and 95 more]; RPTOR [PMID 19864431, 20169205, 21071439, 21325048, 21460630, 21712546 and 6 more]; RRM2 [PMID 16964243, 17693683, 17924679, 18187866, 18234856, 18452278 and 58 more]; RSF1 [PMID 18491316, 18669648, 19276368, 19351860, 19413330, 19651622 and 29 more]; RUNX1 [PMID 8668214, 15475366, 16046550, 17015473, 17023045, 18003885 and 14 more]; RUNX2 [PMID 12231506, 16407259, 16613857, 17171635, 19351720, 21913213 and 2 more]; SAMHD1 [PMID 18234856, 18669648, 18691976, 18847512, 19276368, 19369195 and 54 more]; SASS6 [PMID 16964243, 18669648, 19690332, 20068231, 21712546, 23186163 and 7 more]; SCML2 [PMID 15302935, 16964243, 18452278, 18669648, 18847512, 19276368 and 34 more]; SEPTIN9 [PMID 23990466]; SET [PMID 17081983, 17924679, 18187866, 18669648, 19367720, 19651622 and 30 more]; SGO1 [PMID 23242214, 23749302, 24055156, 24719451, 25159151]; SIRT1 [PMID 19107194, 19690332, 20027304, 21659604, 24011073, 28756945 and 1 more]; SIRT2 [PMID 17488717, 17516032, 18332217, 18510355, 19413330, 20886841 and 14 more]; SIRT3 [PMID 26141949]; SKA3 [PMID 16565220, 18669648, 19690332, 20860994, 21712546, 21983960 and 9 more]; SLBP [PMID 12588979, 18490441, 22907757, 23186163, 23286197, 23749302 and 2 more]; SLX4 [PMID 36288699]; SOD2 [PMID 23243068, 25578653, 27930699]; SP1 [PMID 11904305, 14593115, 14744793, 16377629, 18199680, 18239466 and 10 more]; SPAG5 [PMID 16565220, 18669648, 18691976, 20068231, 20097925, 20860994 and 11 more]; SQSTM1 [PMID 16083285, 16565220, 16964243, 17287340, 18212344, 18491316 and 60 more]; SREBF1 [PMID 16880739]; SRRM2 [PMID 15302935, 16964243, 17287340, 18220336, 18234856, 18452278 and 50 more]; SSR1 [PMID 18234856, 18491316, 18669648, 18691976, 19369195, 19690332 and 24 more].
CDK1 controls phosphorylation of STIM1 [PMID 18669648, 19690332, 19881501, 20071362, 21983960, 22617229 and 10 more]; STK3 [PMID 18691976, 19276368, 19369195, 19651622, 20068231, 20097925 and 11 more]; STMN1 [PMID 1737801, 7775478, 7925472, 8125092, 8144611, 8245003 and 116 more]; SUN1 [PMID 23749302, 25482198]; SUPT5H [PMID 17924679, 18212344, 18220336, 18234856, 18452278, 18669648 and 52 more]; TASOR [PMID 18691976, 23186163, 25159151, 25850435, 36309692]; TCOF1 [PMID 17287340, 17446864, 17924679, 18187866, 18212344, 18220336 and 48 more]; TERF1 [PMID 18625707, 20860994, 21712546, 21712819, 21983960, 23312004 and 5 more]; TERT [PMID 32214089, 35094384]; TEX14 [PMID 22405274]; TFCP2L1 [PMID 31709755]; TFPT [PMID 12841360, 15302935, 18220336, 18234856, 18669648, 19276368 and 32 more]; TIAM1 [PMID 19664994, 21983960, 22424773, 25850435, 26078008]; TK1 [PMID 9575153, 12435275, 14697231, 19369195, 19413330, 19664995 and 11 more]; TMPO [PMID 17924679, 18220336, 18234856, 18452278, 18669648, 18691976 and 26 more]; TOB2 [PMID 19690332, 22496350, 23749302, 27251275, 32404348]; TOP1 [PMID 18408216, 18452278, 19413330, 20068231, 21406692, 21712546 and 8 more]; TOP2A [PMID 7635160, 11699638, 15302935, 16565220, 16964243, 17081983 and 67 more]; TOP2B [PMID 18220336, 18234856, 18452278, 18669648, 19276368, 19651622 and 24 more]; TP53 [PMID 1406679, 7596441, 8327466, 9254608, 10644693, 10656795 and 57 more]; TP53BP1 [PMID 17287340, 17446864, 18452278, 18669648, 19351860, 19413330 and 34 more]; TP73 [PMID 12676926, 12920125, 15985436, 22002055, 36721000]; TPP1 [PMID 18234856]; TPR [PMID 17081983, 20068231, 21406692, 22115753, 22617229, 23312004 and 6 more]; TPX2 [PMID 15302935, 16565220, 16964243, 17446864, 18212344, 18234856 and 57 more].
CDK1 controls phosphorylation of TRIM32 [PMID 18669648, 19690332, 20068231, 20363803, 21712546, 21857030 and 13 more]; TSC1 [PMID 14551205, 20006582, 25850435]; TTK [PMID 18083840, 18669648, 18691976, 19351860, 19369195, 19413330 and 23 more]; U2AF2 [PMID 17081983, 17287340, 17924679, 18187866, 18220336, 18234856 and 38 more]; UBAP2L [PMID 15302935, 15570572, 16964243, 18234856, 18491316, 18669648 and 40 more]; UBE2A [PMID 11953320, 25159151, 27251275]; UBE2I [PMID 22407595, 22509284, 23186163, 23312004, 23749302, 25159151 and 2 more]; UBXN2B [PMID 18669648, 20875789, 21712546, 23312004, 23749302, 24719451 and 2 more]; UGDH [PMID 18234856]; UHRF1 [PMID 16964243, 17081983, 18669648, 20068231, 21659604, 21712546 and 13 more]; UIMC1 [PMID 15302935, 18669648, 19651622, 20068231, 20164059, 20363803 and 22 more]; UNG [PMID 18079698, 18234856, 18452278, 18669648, 19413330, 19664995 and 14 more]; USP1 [PMID 19276368, 19413330, 20068231, 21983960, 22424773, 22617229 and 10 more]; USP14 [PMID 18234856, 20068231, 21712546, 21983960, 23312004, 24275569 and 3 more]; USP16 [PMID 15302935, 18669648, 19413330, 19664994, 19690332, 20058876 and 16 more]; USP24 [PMID 15144186, 15302935, 16964243, 18088087, 18187866, 18220336 and 53 more]; USP9X [PMID 16964243, 18452278, 18669648, 18691976, 19413330, 19664994 and 15 more]; VCPIP1 [PMID 15037600, 19413330, 20363803, 21552520, 21712546, 21983960 and 19 more]; VGLL4 [PMID 28739871]; VHL [PMID 24719451, 27251275, 36813923]; VIM [PMID 7983050, 15766329, 16140754, 16565220, 16629900, 16674116 and 79 more]; WAC [PMID 16964243, 18669648, 19276368, 19413330, 19690332, 20068231 and 8 more]; WEE1 [PMID 15070733, 15302935, 15350223, 16085715, 17192257, 18220336 and 24 more]; WWC1 [PMID 18669648, 21712546, 22617229, 22784093, 23312004, 24269383 and 1 more]; WWTR1 [PMID 18669648, 20068231, 20736484, 20815410, 21712546, 22617229 and 5 more].
CDK1 controls phosphorylation of XIAP [PMID 23749302, 27927753]; XPO1 [PMID 18669648, 18691976, 20068231, 20097925, 20815410, 23186163 and 8 more]; YAP1 [PMID 16674116, 18077418, 18669648, 19648646, 19651622, 19664995 and 43 more]; ZC3H11A [PMID 18234856, 18669648, 18847512, 20815410, 20860994, 21406692 and 15 more]; ZC3HC1 [PMID 17389604, 18220336, 18234856, 18452278, 18669648, 18691976 and 35 more]; ZMYM3 [PMID 18234856, 18847512, 19276368, 19413330, 19664995, 19690332 and 12 more].
CDK1 has its phosphorylation controlled by CDK7 [PMID 1532335, 1833185, 7799941, 8441405, 10913154, 12663041 and 65 more]; CHEK1 [PMID 21851590, 25814448]; CSNK2A1 [PMID 1400350, 15788687, 18691976, 19369195, 20097925, 22067460 and 8 more]; EIF2AK2 [PMID 11781817, 19369195, 20395957]; ERBB2 [PMID 1532335, 1850698, 7743995, 7841526, 8428596, 8441405 and 267 more]; MAP3K8 [PMID 1532335, 1833185, 8441405, 10913154, 12663041, 14551212 and 64 more]; PKMYT1 [PMID 1532335, 1850698, 7743995, 7841526, 8428596, 8441405 and 274 more]; RPS6KB1 [PMID 1400350, 15788687, 18691976, 19369195, 20097925, 22067460 and 8 more]; SRC [PMID 1532335, 1850698, 7743995, 7841526, 8428596, 8441405 and 267 more]; WEE1 [PMID 1384126, 1532335, 1836978, 1850698, 7743995, 7841526 and 269 more].